Curated chemical-gene interactions, Comparative Toxicogenomics Database
Organism: Gallus gallus

Interactions in context:
- the compound inhibits the reaction [Heptachlor results in increased activity of ALAS1 protein] (PMID 9879810)
- the compound inhibits the reaction [Hexachlorocyclohexane results in increased activity of ALAS1 protein] (PMID 9879810)

Compound: Hemin (MeSH D006427)
